MNXR205383: reaction in the MetaNetX namespace

Reaction: (S)-carnitine (MNXM1105736) [side 1] + Tetradecenoylcarnitine(9) (MNXM1560548) [side 2] = (S)-carnitine (MNXM1105736) [side 2] + Tetradecenoylcarnitine(9) (MNXM1560548) [side 1]
Mass and charge balanced. Transport between compartments.
Compounds:
- (S)-carnitine (MNXM1105736; chebi:11060), C7H15NO3, charge 0, SMILES C[N+](C)(C)C[C@@H](O)CC(=O)[O-]
- Tetradecenoylcarnitine(9) (MNXM1560548; vmhM:M02976), C21H39NO4, charge 0, SMILES CCCCC=CCCCCCCCC(=O)OC(CC(=O)[O-])C[N+](C)(C)C

The same reaction in each source database:
- VMH HMR_2621: L-Carnitine [cytosol] + Tetradecenoylcarnitine(9) [mitochondrion] => L-Carnitine [mitochondrion] + Tetradecenoylcarnitine(9) [cytosol]
- VMH HMR_2797: L-Carnitine [cytosol] + Tetradecenoylcarnitine(9) [endoplasmic reticulum] => L-Carnitine [endoplasmic reticulum] + Tetradecenoylcarnitine(9) [cytosol]
